hsa-miR-548l
Homo sapiens, DIANA-TarBase

Experimentally supported targets (104):
- ACSL4 (acyl-CoA synthetase long chain family member 4)
- ACTB (actin beta)
- ADAM17 (ADAM metallopeptidase domain 17)
- ADNP2 (ADNP homeobox 2)
- AGPS (alkylglycerone phosphate synthase)
- AHR (aryl hydrocarbon receptor)
- AKAP11 (A-kinase anchoring protein 11)
- AKAP17A (A-kinase anchoring protein 17A)
- AMMECR1 (AMMECR nuclear protein 1)
- ANP32A (acidic nuclear phosphoprotein 32 family member A)
- ARFIP1 (ARF interacting protein 1)
- ARID3A (AT-rich interaction domain 3A)
- ARL5B (ARF like GTPase 5B)
- ARL6IP1 (ARL6 interacting reticulophagy regulator 1)
- ARPP19 (cAMP regulated phosphoprotein 19)
- ATAD1 (ATPase family AAA domain containing 1)
- ATF7IP (activating transcription factor 7 interacting protein)
- ATM (ATM serine/threonine kinase)
- BBS10 (Bardet-Biedl syndrome 10)
- BCLAF1 (BCL2 associated transcription factor 1)
- BMP2K (BMP2 inducible kinase)
- CASP2 (caspase 2)
- CCNG2 (cyclin G2)
- CD48 (CD48 molecule)
- CD82 (CD82 molecule)
- CELF2 (CUGBP Elav-like family member 2)
- CHD9 (chromodomain helicase DNA binding protein 9)
- CNEP1R1 (CTD nuclear envelope phosphatase 1 regulatory subunit 1)
- CPEB2 (cytoplasmic polyadenylation element binding protein 2)
- CPEB4 (cytoplasmic polyadenylation element binding protein 4)
- CPNE8 (copine 8)
- CR2 (complement C3d receptor 2)
- DESI2 (desumoylating isopeptidase 2)
- DGLUCY (D-glutamate cyclase)
- DNAJB14 (DnaJ heat shock protein family (Hsp40) member B14)
- DVL3 (dishevelled segment polarity protein 3)
- EAF1 (ELL associated factor 1)
- EBF1 (EBF transcription factor 1)
- ENPP4 (ectonucleotide pyrophosphatase/phosphodiesterase 4)
- FBXO21 (F-box protein 21)
- GNA13 (G protein subunit alpha 13)
- HYCC1 (hyccin PI4KA lipid kinase complex subunit 1)
- IDI1 (isopentenyl-diphosphate delta isomerase 1)
- IFIT5 (interferon induced protein with tetratricopeptide repeats 5)
- ITGAE (integrin subunit alpha E)
- KLF13 (KLF transcription factor 13)
- KLF6 (KLF transcription factor 6)
- LAMTOR3 (late endosomal/lysosomal adaptor, MAPK and MTOR activator 3)
- LNPEP (leucyl and cystinyl aminopeptidase)
- LRP6 (LDL receptor related protein 6)
- LY75 (lymphocyte antigen 75)
- MAP3K20 (mitogen-activated protein kinase kinase kinase 20)
- MAPK6 (mitogen-activated protein kinase 6)
- MEF2A (myocyte enhancer factor 2A)
- MMD (monocyte to macrophage differentiation associated)
- MMUT (methylmalonyl-CoA mutase)
- MTNAP1 (mitochondrial nucleoid associated protein 1)
- MTR (5-methyltetrahydrofolate-homocysteine methyltransferase)
- MYLIP (myosin regulatory light chain interacting protein)
- NETO2 (neuropilin and tolloid like 2)
- NF1 (neurofibromin 1)
- NFE2L2 (NFE2 like bZIP transcription factor 2)
- OSGIN2 (oxidative stress induced growth inhibitor family member 2)
- OSTM1 (osteoclastogenesis associated transmembrane protein 1)
- PAK2 (p21 (RAC1) activated kinase 2)
- PBX3 (PBX homeobox 3)
- PCGF5 (polycomb group ring finger 5)
- PELI1 (pellino E3 ubiquitin protein ligase 1)
- PKN2 (protein kinase N2)
- POLK (DNA polymerase kappa)
- PPP6C (protein phosphatase 6 catalytic subunit)
- PRDM1 (PR/SET domain 1)
- PSMD12 (proteasome 26S subunit, non-ATPase 12)
- PUM2 (pumilio RNA binding family member 2)
- RALGAPB (Ral GTPase activating protein non-catalytic subunit beta)
- RDX (radixin)
- REV3L (REV3 like, DNA directed polymerase zeta catalytic subunit)
- RPRD1A (regulation of nuclear pre-mRNA domain containing 1A)
- SCAF11 (SR-related CTD associated factor 11)
- SCIMP (SLP adaptor and CSK interacting membrane protein)
- SELENOI (selenoprotein I)
- SIRT1 (sirtuin 1)
- SLC30A1 (solute carrier family 30 member 1)
- SLC30A9 (solute carrier family 30 member 9)
- SLFN5 (schlafen family member 5)
- SOS1 (SOS Ras/Rac guanine nucleotide exchange factor 1)
- SPATS2 (spermatogenesis associated serine rich 2)
- SPCS3 (signal peptidase complex subunit 3)
- SPOPL (speckle type BTB/POZ protein like)
- SQLE (squalene epoxidase)
- STX6 (syntaxin 6)
- SYNCRIP (synaptotagmin binding cytoplasmic RNA interacting protein)
- TACC1 (transforming acidic coiled-coil containing protein 1)
- TLCD4 (TLC domain containing 4)
- TMED4 (transmembrane p24 trafficking protein 4)
- TMPO (thymopoietin)
- TNFSF10 (TNF superfamily member 10)
- TRA2B (transformer 2 beta homolog)
- USP4 (ubiquitin specific peptidase 4)
- WNK1 (WNK lysine deficient protein kinase 1)
- ZMAT3 (zinc finger matrin-type 3)
- ZMYM5 (zinc finger MYM-type containing 5)
- ZNF148 (zinc finger protein 148)
- ZNF431 (zinc finger protein 431)
